Pathway: CTP biosynthesis via de novo pathway
Organism: Staphylococcus epidermidis (strain ATCC 35984 / DSM 28319 / BCRC 17069 / CCUG 31568 / BM 3577 / RP62A)

Class: Pyrimidine metabolism

Sub-pathway: UDP from UMP (UMPK route)
Step 1 of 1: Uridylate kinase, gene pyrH (SERP0825), UniProt Q5HPT3, EC 2.7.4.22
  UMP + ATP = UDP + ADP [RHEA:24400]
  Regulation: Allosterically activated by GTP. Inhibited by UTP.
  Location: Cytoplasm
  Function: Catalyzes the reversible phosphorylation of UMP to UDP.
  Evidence for the pathway: by sequence model

Sub-pathway: CTP from UDP
Step 2 of 2: CTP synthase, gene pyrG (SERP1734), UniProt Q5HM95, EC 6.3.4.2
  UTP + L-glutamine + ATP + H2O = CTP + L-glutamate + ADP + phosphate + 2 H(+) [RHEA:26426]
  L-glutamine + H2O = L-glutamate + NH4(+) [RHEA:15889]
  UTP + NH4(+) + ATP = CTP + ADP + phosphate + 2 H(+) [RHEA:16597]
  Regulation: Allosterically activated by GTP, when glutamine is the substrate; GTP has no effect on the reaction when ammonia is the substrate. The allosteric effector GTP functions by stabilizing the protein conformation that binds the tetrahedral intermediate(s) formed during glutamine hydrolysis. Inhibited by the product CTP, via allosteric rather than competitive inhibition.
  Function: Catalyzes the ATP-dependent amination of UTP to CTP with either L-glutamine or ammonia as the source of nitrogen. Regulates intracellular CTP levels through interactions with the four ribonucleotide triphosphates.
  Evidence for the pathway: by sequence model
